Organism: Homo sapiens
Category: Drug Action

Compounds and other labels in the diagram
Metyrosine

Pathway: Metyrosine Drug Metabolism Action Pathway (PW144875)